Pathway figure: Oxidative Stress in Multiple Exercise-Regulated Bone Homeostasis
Paper: The Role of Oxidative Stress in Multiple Exercise-Regulated Bone Homeostasis. Haoyang Gao, et al. Aging Dis. 2023 Oct 1;14(5):1555-1582. PMC10529750, F6
Candidate Homo sapiens genes, from OCR of the figure and alias matching: SOD2, MRGPRD, SIRT3

Caption: Oxidative stress mediates exercise to regulate bone homeostasis. A) Low concentrations of ROS act as signaling molecules to maintain bone homeostasis and the balance between osteoblasts and osteoclasts, promote stress resistance processes, such as the induction of the antioxidant defense system, reduce the incidence of stress-related diseases and delay the aging process. High concentrations of ROS play an important role in the pathological changes during the progression of OP. Excessive ROS production can enhance the responsiveness of osteoclast precursors to RANKL, stimulating M-CSF and RANKL expression and increasing the RANKL/OPG ratio. Activation of the differentiation of osteoclast precursor cells increases the number and activity of osteoclasts and enhances the activity of bone resorption. An increase in ROS production inhibits the expression of the Wnt/β-catenin signaling pathway but activates the expression of PPARγ and supports adipogenesis at the expense of osteoblastic genesis. Inhibiting the differentiation of osteoblasts and inducing the apoptosis of osteoblasts and osteocytes inhibits bone formation. B) Moderate regular exercise can improve the body's antioxidant defense ability and inhibit excessive ROS. Exercise has a prevention and treatment effect on OP caused by many factors, including age-associated OP, postmenopausal OP, and type 2 diabetes-associated OP. In addition, among bone health problems caused by some special factors, such as fluorosis and SOD2 deficiency, exercise has also been confirmed to play a good therapeutic role and protect bone from oxidative stress damage. C) Exercise-induced muscle factors regulate the link between oxidative stress and bone homeostasis. Irisin and BAIBA are secreted by skeletal muscle during exercise. Irisin upregulates SIRT3 expression, reduces excessive oxidative stress and improves mitochondrial autophagy in ASCs thereby improving the osteogenic differentiation activity of ASCs.BAIBA signals through MRGPRD, to inhibit mitochondrial breakdown in osteocytes, thereby protecting osteocytes from ROS-induced apoptosis.
